microRNA: hsa-miR-485-5p
Species: Homo sapiens
Database: DIANA-TarBase

Experimentally supported targets (163):
EEA1, DUSP7, HIF1A, PRPF8, HMGA2, JUNB, ESRRG, ZNF207, GFPT1, NUCKS1, VPS13C, CEMIP, HJURP, EMC10, CAMK2G, KLC1, ZFP41, PHLDB2, RNF213, MSH6, CDK18, PLIN3, PARP14, CNN2, FAM167A,
ASXL2, BMP8B, NOTCH2, B4GAT1, NQO1, NF1, ELOF1, KIAA0586, SECISBP2L, TUBA1C, PRRC2C, ENO1, RAVER1, HUWE1, FBXW11, FSTL1, NR1D2, DAZAP2, SOD2, CDKN1A, MAD2L2, ATP2B4, ICMT, AGPAT1, BSG,
PCMTD1, ZFP36L2, CEMIP2, DPF2, KAT8, NFIC, NSUN5, BCL9, UBN1, THSD4, PALLD, SAAL1, PFKFB2, PPP6R2, TRAFD1, S100A11, JARID2, WASF2, USP22, GOLPH3, NUFIP2, CD44, TIMP2, DLC1, WDR6,
BMF, PLEKHG2, URB1, SCAMP5, DNPEP, MAP6, ARHGEF2, WHAMM, C2CD4A, TNFRSF12A, ZDHHC6, FOXP1, STC1, JPT1, KDELR2, DCTN4, TTPAL, RBM15, PPARD, CAMSAP3, VPS8, CWF19L1, CDC50A, SF1, TLN1,
PPP1R8, DUOX2, SNTB2, AHR, ERC1, NVL, TLE5, ZNF516, LRP6, KMT2A, FLRT2, PTCH2, AHNAK, CAPRIN1, PPL, MSN, TRPM5, PLAGL1, PCSK1, AXL, CLDN11, TEAD4, RGS4, WNK1, PTPN1,
ZRANB1, MACF1, FOSL1, FTL, ENTREP3, CD59, TUBGCP6, PLEC, TAPBP, PIK3R1, CTSC, C1R, ADIPOR2, ADNP, PLEKHA6, USP10, HSPB1, SERINC3, ZSCAN25, ANKRD52, NOL10, MAML2, CELF3, RBM33, ARFGEF2,
MAP3K13, CAMSAP1, DDX24, PALM2AKAP2, WIPI1, PNRC1, MYH9, ARHGEF3, TYRO3, ATXN2L, YTHDF3, DVL2, CDK16
